MNXR152977: 2-aminomuconate reductase

Reaction: (2Z,4E)-2-aminomuconate (MNXM1370999) + H(+) (MNXM1) + NADPH (MNXM738702) + H2O (WATER) = 2-oxoadipate (MNXM263) + NADP(+) (MNXM5) + NH4(+) (MNXM729302)
Mass and charge balanced.
Compounds:
- (2Z,4E)-2-aminomuconate (MNXM1370999; chebi:77859), C6H6NO4, charge -1, SMILES [NH3+]/C(=C\C=C\C(=O)[O-])C(=O)[O-]
- H(+) (MNXM1; mnx:PROTON), H, charge 1, SMILES [H+]
- NADPH (MNXM738702; chebi:57783), C21H26N7O17P3, charge -4, SMILES NC(=O)C1=CN([C@@H]2O[C@H](COP(=O)([O-])OP(=O)([O-])OC[C@H]3O[C@@H](N4C=NC5=C4N=CN=C5N)[C@H](OP(=O)([O-])[O-])[C@@H]3O)[C@@H](O)[C@H]2O)C=CC1
- H2O (WATER; mnx:WATER), H2O, charge 0, SMILES [H]O[H]
- 2-oxoadipate (MNXM263; chebi:57499), C6H6O5, charge -2, SMILES O=C([O-])CCCC(=O)C(=O)[O-]
- NADP(+) (MNXM5; chebi:58349), C21H25N7O17P3, charge -3, SMILES NC(=O)C1=CC=C[N+]([C@@H]2O[C@H](COP(=O)([O-])OP(=O)([O-])OC[C@H]3O[C@@H](N4C=NC5=C4N=CN=C5N)[C@H](OP(=O)([O-])[O-])[C@@H]3O)[C@@H](O)[C@H]2O)=C1
- NH4(+) (MNXM729302; chebi:28938), H4N, charge 1, SMILES [H][N+]([H])([H])[H]
EC numbers: 1.5.1.-

The same reaction in each source database:
- BiGG AMCOXO (2-aminomuconate reductase): Nicotinamide adenine dinucleotide phosphate + Ammonium + 2 Oxoadipate C6H6O5 = H+ + H2O H2O + Nicotinamide adenine dinucleotide phosphate - reduced + 2-Aminomuconate
- ModelSEED rxn01422 (R01938; Hypothetical enzyme): NADP + NH3 + 2-Oxoadipate = H2O + NADPH + H+ + o-Aminomuconate
- VMH AMCOXO: Water + h + Nicotinamide adenine dinucleotide phosphate - reduced + 2-aminomuconate(2-) => Ammonium + Nicotinamide adenine dinucleotide phosphate + 2-oxoadipate(2-)
